Pathway figure: High-affinity IgE is derived from the CD80+ pro-PC subset of IgG1 memory cells in mouse memory responses
Paper: Non-classical B Cell Memory of Allergic IgE Responses. Sean P. Saunders, et al. Front Immunol. 2019;10:715. PMC6498404, F4
Possible Homo sapiens genes, matched automatically to the figure's text: PC, CD4, ZBTB20, GC, BCL6, BACH2, FOXP1, FOXO1

Caption: High-affinity IgE is derived from the CD80+ pro-PC subset of IgG1 memory cells in mouse memory responses. Two subsets of mouse IgG1 memory cells identified by differential expression of CD80 and CD73 have distinct differentiation potential upon activation. (A) CD80+CD73+ pro-plasma cell (Pro-PC) IgG1 memory cells generate with fast kinetics IgG1 PC and IgE PC enriched in high affinity clones. IgE antibodies derived in this pathway mediate anaphylactic responses. (B) CD80−CD73− pro-germinal center (Pro-GC) IgG1 memory cells respond to activation with slower kinetics. They preferentially differentiate into IgG1 GC cells, and also generate a late response of low affinity non-pathogenic IgE PC.
